cysteine synthase
KEGG ortholog K01738
Symbol: cysK
EC: 2.5.1.47

## Reactions catalysed
* O-Acetyl-L-serine + Hydrogen sulfide <=> L-Cysteine + Acetate (R00897)
* O-Acetyl-L-serine + Hydrogen selenide <=> L-Selenocysteine + Acetate (R03601)
* O-Acetyl-L-serine + Thiosulfate + Thioredoxin + H+ <=> L-Cysteine + Sulfite + Thioredoxin disulfide + Acetate (R04859)
* O-Phospho-L-serine + Hydrogen sulfide <=> L-Cysteine + Orthophosphate (R07274)

## Pathways
* Cysteine and methionine metabolism (map00270)
* Sulfur metabolism (map00920)
* Metabolic pathways (map01100)
* Biosynthesis of secondary metabolites (map01110)
* Microbial metabolism in diverse environments (map01120)
* Carbon metabolism (map01200)
* Biosynthesis of amino acids (map01230)
* Sulfur cycle (map01320)

## Modules
* Cysteine biosynthesis, serine => cysteine (M00021)

## Functional classification
* Enzymes > 2. Transferases > 2.5  Transferring alkyl or aryl groups, other than methyl groups > 2.5.1  Transferring alkyl or aryl groups, other than methyl groups (only sub-subclass identified to date) > 2.5.1.47  cysteine synthase

## Genes in model organisms
* Caenorhabditis elegans (nematode): cysl-1, cysl-4, cysl-2, cysl-3
* Saccharomyces cerevisiae (budding yeast): MCY1
* Arabidopsis thaliana (thale cress): AT1G55880, OASB, CYSD1, OASA2, OASC, OASA1, CYSD2, DES1
* Escherichia coli K-12 MG1655: cysK
* Bacillus subtilis subsp. subtilis 168: cysK, ytkP
* Schizosaccharomyces pombe (fission yeast): cys11, cys12
* Oryza sativa japonica (Japanese rice): 107276344, 107277031, 4327819, 4332062, CSase, 4340140, 4340142, 4341321, 4341322, 9266140
* Mycobacterium tuberculosis H37Rv: cysK1, Rv3684
* Pseudomonas aeruginosa PAO1: PA1061, PA2104, cysK
* Synechocystis sp. PCC 6803: cysM, cysK

## Cross-references
* COG: COG0031
* GO: 0004124

## References
* Levy S and Danchin A. Phylogeny of metabolic pathways: O-acetylserine sulphydrylase A is homologous to the tryptophan synthase beta subunit. Mol Microbiol 2:777-83 (1988) PMID:3062311
* Kitabatake M et al. Cysteine biosynthesis pathway in the archaeon Methanosarcina barkeri encoded by acquired bacterial genes? J Bacteriol 182:143-5 (2000) doi:10.1128/JB.182.1.143-145.2000
